Reaction: 2 Guaiacol + 15-HPETE <-> H2O + 15-HETE + 3,3'-Dimethoxydipheno-4,4'-quinone (SABIO-RK)

Homo sapiens: prostaglandin-endoperoxide synthase (EC 1.14.99.1), PTGS2 (P35354). Source: Role of Asn-382 and Thr-383 in activation and inactivation of human prostaglandin H synthase cyclooxygenase catalysis (PMID 14625295).
  Guaiacol + 15-HPETE => 15-HETE + 3,3'-Dimethoxydipheno-4,4'-quinone + H2O; cofactor Heme; rate law Michaelis-Menten; recombinant; pH 8, 23 °C; concentration(Guaiacol) 5.7e-05 M, concentration(Heme) 1e-06 M, Km(15-HPETE) 1e-05 ± 2.1e-06 M
Ovis aries: prostaglandin-endoperoxide synthase (EC 1.14.99.1).
  Guaiacol + 15-HPETE => 3,3'-Dimethoxydipheno-4,4'-quinone + 15-HETE + H2O; rate law Michaelis-Menten; recombinant; pH 8, 4 °C; concentration(15-HPETE) 0 to 0.0002 M, concentration(unknown compound) 3.8e-08 M, kcat 120 to 270 s^-1, Km(15-HPETE) 0.014 to 0.042 ± 0.014 M, kcat/Km(15-HPETE) 2.7e+06 to 1.9e+07 M^-1 s^-1, concentration(Guaiacol) 0.0045 M